Organism: Mus musculus

Receptors in cell-cell communication lists:
- Ptprf (Receptor-type tyrosine-protein phosphatase F): listed by Baccin 2020, Cain 2020, ConnectomeDB2025, LIANA mouse consensus, NicheNet v1, OmniPath ligrecextra, Skelly 2018; inferred from the human pair; stimulation; ecm ligand; curators' verdict: correct; PMID 9647658
- Itgav (Integrin alpha-V): listed by Cain 2020, ConnectomeDB2025, LIANA mouse consensus, NicheNet v1, OmniPath ligrecextra, Skelly 2018; inferred from the human pair; predicted; PMID 7797588, 9686320
- Itgb3 (Integrin beta-3): listed by Cain 2020, ConnectomeDB2025, LIANA mouse consensus, NicheNet v1, OmniPath ligrecextra, Skelly 2018; inferred from the human pair; predicted; PMID 7797588, 8831898, 9686320
- Itga3 (Integrin alpha-3): listed by Cain 2020, ConnectomeDB2025, LIANA mouse consensus, OmniPath ligrecextra, Skelly 2018; inferred from the human pair; PMID 1527019, 32196115
- Itgb1 (Integrin beta-1): listed by Cain 2020, ConnectomeDB2025, LIANA mouse consensus, OmniPath ligrecextra, Skelly 2018; inferred from the human pair; PMID 1527019, 32196115
- Col13a1 (Collagen alpha-1(XIII) chain): listed by Baccin 2020, Cain 2020, OmniPath ligrecextra, Skelly 2018; ecm ligand; curators' verdict: correct; PMID 11956183
- Notch1 (Neurogenic locus notch homolog protein 1): listed by NicheNet v1; predicted
- Notch2 (Neurogenic locus notch homolog protein 2): listed by NicheNet v1; predicted
- Notch3 (Neurogenic locus notch homolog protein 3): listed by NicheNet v1; predicted

Ligand: Nid1
Protein name: Nidogen-1